MNXR123373: reaction in the MetaNetX namespace

Reaction: a 5-(carboxymethoxy)uridine34 in tRNA (MNXM1101023) + S-adenosyl-L-homocysteine (MNXM1102167) + H(+) (MNXM1) = a 5-hydroxyuridine34 in tRNA (MNXM1101128) + carboxy-S-adenosyl-L-methionine (MNXM148125)
Mass and charge balanced.
Compounds:
- a 5-(carboxymethoxy)uridine34 in tRNA (MNXM1101023; metacycM:5-oxyacetylU34-tRNA), C11H11N2O15P2*2, charge -3, SMILES [*]OP(=O)([O-])OC[C@H]1O[C@@H](N2C=C(OCC(=O)[O-])C(=O)NC2=O)[C@H](O)[C@@H]1OP(=O)([O-])O[*]
- S-adenosyl-L-homocysteine (MNXM1102167; chebi:57856), C14H20N6O5S, charge 0, SMILES NC1=NC=NC2=C1N=CN2[C@@H]1O[C@H](CSCC[C@H]([NH3+])C(=O)[O-])[C@@H](O)[C@H]1O
- H(+) (MNXM1; mnx:PROTON), H, charge 1, SMILES [H+]
- a 5-hydroxyuridine34 in tRNA (MNXM1101128; metacycM:5-HYDROXYU34-TRNA), C9H10N2O13P2*2, charge -2, SMILES [*]OP(=O)([O-])OC[C@H]1O[C@@H](N2C=C(O)C(=O)NC2=O)[C@H](O)[C@@H]1OP(=O)([O-])O[*]
- carboxy-S-adenosyl-L-methionine (MNXM148125; chebi:134278), C16H22N6O7S, charge 0, SMILES NC1=NC=NC2=C1N=CN2[C@@H]1O[C@H](C[S+](CC[C@H]([NH3+])C(=O)[O-])CC(=O)[O-])[C@@H](O)[C@H]1O

The same reaction in each source database:
- MetaCyc RXN0-7067: a 5-hydroxyuridine34 in tRNA + S-adenosyl-S-carboxymethyl-L-homocysteine => a 5-(carboxymethoxy)uridine34 in tRNA + S-adenosyl-L-homocysteine + H+
- ModelSEED rxn41097: Cx-SAM + 5-HYDROXYU34-TRNA = S-Adenosyl-homocysteine + H+ + 5-oxyacetylU34-tRNA
